Acyl-CoA dehydrogenase family member 11 (gene ACAD11, UniProt Q709F0, HMDBP03244, locus 3q22.1); also called ACAD-11

Organism: Homo sapiens
Type: enzyme
EC: 1.3.8.8
Location: Peroxisome
General function: Involved in acyl-CoA dehydrogenase activity
Specific function: May function as oxidoreductase (Probable)
Domains: Acyl-CoA_dh_1 (PF00441), Acyl-CoA_dh_M (PF02770), Acyl-CoA_dh_N (PF02771), APH (PF01636)

Associated metabolites
Palmityl-CoA; Heptadecanoyl CoA; Stearoyl-CoA; Eicosanoyl-CoA; Acetyl-CoA; Propionyl-CoA; Butyryl-CoA; Pentanoyl-CoA; Heptanoyl-CoA; Octanoyl-CoA; Nonanoyl-CoA; Decanoyl-CoA (n-C10:0CoA); Undecanoyl-CoA; Lauroyl-CoA; Tetracosanoyl-CoA; Crotonoyl-CoA; Glutaconyl-CoA; trans-2-Hexenoyl-CoA; (2E)-Octenoyl-CoA; (2E)-Decenoyl-CoA; (2E)-Tetradecenoyl-CoA; 3Z-dodecenoyl-CoA; (2E)-Dodecenoyl-CoA; Isobutyryl-CoA; 2-Methylhexanoyl-CoA; Isovaleryl-CoA; Pristanoyl-CoA; 2-Methylbutyryl-CoA; Acrylyl-CoA; (2E)-Hexadecenoyl-CoA; trans-Octadec-2-enoyl-CoA; Hexanoyl-CoA

Gene Ontology
Function: catalytic activity; binding; nucleoside binding; purine nucleoside binding; adenyl nucleotide binding; oxidoreductase activity; fad or fadh2 binding; oxidoreductase activity, acting on the ch-ch group of donors; acyl-coa dehydrogenase activity
Process: metabolic process; oxidation reduction

References
PMID 14702039, PMID 15489334, PMID 19369195, PMID 17974005